Curated chemical-gene interactions, Comparative Toxicogenomics Database
Organism: Rattus norvegicus

The compound analog results in increased phosphorylation of protein:
- Trpc6 (PMID 20177073)

Interactions in context:
- the compound analog inhibits the reaction [AGT protein results in increased expression of NPPB mRNA] (PMID 20177073)
- the compound analog inhibits the reaction [EDN1 protein results in increased expression of NPPB mRNA] (PMID 20177073)
- the compound analog inhibits the reaction [1-oleoyl-2-acetylglycerol results in increased activity of TRPC6 protein] (PMID 20177073)
- KT 5823 inhibits the reaction [the compound analog inhibits the reaction [1-oleoyl-2-acetylglycerol results in increased activity of TRPC6 protein]] (PMID 20177073)
- KT 5823 inhibits the reaction [the compound analog results in increased phosphorylation of TRPC6 protein] (PMID 20177073)

Compound: 4-((3,4-(methylenedioxy)benzyl)amino)-6-methoxyquinazoline (MeSH C446602)
